Equation: dTMP + ATP = dTDP + ADP
Left side:
- dTMP [dTMP(2−)]: CHEBI:63528; formula C10H13N2O8P, charge -2; SMILES Cc1cn([C@H]2C[C@H](O)[C@@H](COP(=O)([O-])[O-])O2)c(=O)[nH]c1=O
- ATP [ATP(4−)]: CHEBI:30616; formula C10H12N5O13P3, charge -4; SMILES Nc1ncnc2c1ncn2[C@@H]1O[C@H](COP(=O)([O-])OP(=O)([O-])OP(=O)([O-])[O-])[C@@H](O)[C@H]1O
Right side:
- dTDP [dTDP(3−)]: CHEBI:58369; formula C10H13N2O11P2, charge -3; SMILES Cc1cn([C@H]2C[C@H](O)[C@@H](COP(=O)([O-])OP(=O)([O-])[O-])O2)c(=O)[nH]c1=O
- ADP [ADP(3−)]: CHEBI:456216; formula C10H12N5O10P2, charge -3; SMILES Nc1ncnc2c1ncn2[C@@H]1O[C@H](COP(=O)([O-])OP(=O)([O-])[O-])[C@@H](O)[C@H]1O
Reaction SMILES (left to right): CC1=CN([C@H]2C[C@H](O)[C@@H](COP(=O)([O-])[O-])O2)C(=O)NC1=O.NC1=NC=NC2=C1N=CN2[C@@H]1O[C@H](COP(=O)([O-])OP(=O)([O-])OP(=O)([O-])[O-])[C@@H](O)[C@H]1O>>CC1=CN([C@H]2C[C@H](O)[C@@H](COP(=O)([O-])OP(=O)([O-])[O-])O2)C(=O)NC1=O.NC1=NC=NC2=C1N=CN2[C@@H]1O[C@H](COP(=O)([O-])OP(=O)([O-])[O-])[C@@H](O)[C@H]1O
Status: approved, chemically balanced.
Specific form of: a 2'-deoxyribonucleoside 5'-phosphate + ATP = a 2'-deoxyribonucleoside 5'-diphosphate + ADP (RHEA:11216)

- Limosilactobacillus reuteri (strain DSM 20016) (Lactobacillus reuteri): tmk (A5VIC6; by sequence model)
- Limosilactobacillus reuteri subsp. reuteri (strain JCM 1112) (Lactobacillus reuteri): tmk (B2G5V3; by sequence model)
- Listeria innocua serovar 6a (strain ATCC BAA-680 / CLIP 11262): tmk (Q927E8; by sequence model)
- Listeria monocytogenes serotype 4a (strain HCC23): tmk (B8DAU8; by sequence model)
- Listeria monocytogenes serotype 4b (strain CLIP80459): tmk (C1KZP7; by sequence model)
- Listeria monocytogenes serotype 4b (strain F2365): tmk (Q71W79; by sequence model)
- Listeria monocytogenes serovar 1/2a (strain ATCC BAA-679 / EGD-e): tmk (Q8Y3Y6; by sequence model)
- Listeria welshimeri serovar 6b (strain ATCC 35897 / DSM 20650 / CCUG 15529 / CIP 8149 / NCTC 11857 / SLCC 5334 / V8): tmk (A0AM28; by sequence model)
- Magnetococcus marinus (strain ATCC BAA-1437 / JCM 17883 / MC-1): tmk (A0L8T5; by sequence model)
- Malacoplasma penetrans (strain HF-2) (Mycoplasma penetrans): tmk (Q8EUV4; by sequence model)
- Mannheimia succiniciproducens (strain KCTC 0769BP / MBEL55E): tmk (Q65V34; by sequence model)
- Maridesulfovibrio salexigens (strain ATCC 14822 / DSM 2638 / NCIMB 8403 / VKM B-1763) (Desulfovibrio salexigens): tmk (C6BUG6; by sequence model)
- Marinomonas sp. (strain MWYL1): tmk (A6VXL0; by sequence model)
- Mesomycoplasma hyopneumoniae (strain 232) (Mycoplasma hyopneumoniae): tmk (Q601T1; by sequence model)
- Mesomycoplasma hyopneumoniae (strain 7448) (Mycoplasma hyopneumoniae): tmk (Q4A8A6; by sequence model)
- Mesomycoplasma hyopneumoniae (strain J / ATCC 25934 / NCTC 10110) (Mycoplasma hyopneumoniae): tmk (Q4AA79; by sequence model)
- Mesoplasma florum (strain ATCC 33453 / NBRC 100688 / NCTC 11704 / L1) (Acholeplasma florum): tmk (Q6F0E1; by sequence model)
- Mesorhizobium japonicum (strain LMG 29417 / CECT 9101 / MAFF 303099) (Mesorhizobium loti (strain MAFF 303099)): tmk (Q98MV4; by sequence model)
- Metallosphaera sedula (strain ATCC 51363 / DSM 5348 / JCM 9185 / NBRC 15509 / TH2): tmk (A4YIC4; by sequence model)
- Methanobrevibacter smithii (strain ATCC 35061 / DSM 861 / OCM 144 / PS): tmk (A5UKJ7; by sequence model)
- Methanocaldococcus jannaschii (strain ATCC 43067 / DSM 2661 / JAL-1 / JCM 10045 / NBRC 100440) (Methanococcus jannaschii): tmk (Q57741)
- Methanococcoides burtonii (strain DSM 6242 / NBRC 107633 / OCM 468 / ACE-M): tmk (Q12VF9; by sequence model)
- Methanococcus aeolicus (strain ATCC BAA-1280 / DSM 17508 / OCM 812 / Nankai-3): tmk (A6UTV9; by sequence model)
- Methanococcus maripaludis (strain C5 / ATCC BAA-1333): tmk (A4FXE4; by sequence model)
- Methanococcus maripaludis (strain C6 / ATCC BAA-1332): tmk (A9AAR4; by sequence model)
- Methanococcus maripaludis (strain C7 / ATCC BAA-1331): tmk (A6VFY2; by sequence model)
- Methanococcus maripaludis (strain DSM 14266 / JCM 13030 / NBRC 101832 / S2 / LL): tmk (Q6LYF7; by sequence model)
- Methanococcus vannielii (strain ATCC 35089 / DSM 1224 / JCM 13029 / OCM 148 / SB): tmk (A6UP44; by sequence model)
- Methanocorpusculum labreanum (strain ATCC 43576 / DSM 4855 / Z): tmk (A2ST45; by sequence model)
- Methanoculleus marisnigri (strain ATCC 35101 / DSM 1498 / JR1): tmk (A3CVV0; by sequence model)
- Methanopyrus kandleri (strain AV19 / DSM 6324 / JCM 9639 / NBRC 100938): tmk (Q8TZ38; by sequence model)
- Methanosarcina acetivorans (strain ATCC 35395 / DSM 2834 / JCM 12185 / C2A): tmk (Q8THS9; by sequence model)
- Methanosarcina barkeri (strain Fusaro / DSM 804): tmk (Q46DH6; by sequence model)
- Methanosarcina mazei (strain ATCC BAA-159 / DSM 3647 / Goe1 / Go1 / JCM 11833 / OCM 88) (Methanosarcina frisia): tmk (Q8PXV5; by sequence model)
- Methanosphaera stadtmanae (strain ATCC 43021 / DSM 3091 / JCM 11832 / MCB-3): tmk (Q2NHE3; by sequence model)
- Methanospirillum hungatei JF-1 (strain ATCC 27890 / DSM 864 / NBRC 100397 / JF-1): tmk (Q2FS90; by sequence model)
- Methanothermobacter thermautotrophicus (strain ATCC 29096 / DSM 1053 / JCM 10044 / NBRC 100330 / Delta H) (Methanobacterium thermoautotrophicum): tmk (O27793)
- Methylobacillus flagellatus (strain ATCC 51484 / DSM 6875 / VKM B-1610 / KT): tmk (Q1H169; by sequence model)
- Methylococcus capsulatus (strain ATCC 33009 / NCIMB 11132 / Bath): tmk (Q606M0; by sequence model)
- Monkeypox virus (MPXV): OPG178 (A0A7H0DNE5; by similarity)
- Mus musculus (Mouse): Dtymk (P97930; curator inference; PMID:8845311)
- Mycobacterium tuberculosis (strain CDC 1551 / Oshkosh): tmk (P9WKE0)
- Mycoplasma capricolum subsp. capricolum (strain California kid / ATCC 27343 / NCTC 10154): tmk (Q2STA4; by sequence model)
- Mycoplasma mobile (strain ATCC 43663 / 163K / NCTC 11711) (Mesomycoplasma mobile): tmk (Q6KIL4; by sequence model)
- Mycoplasma mycoides subsp. mycoides SC (strain CCUG 32753 / NCTC 10114 / PG1): tmk (Q6MUI5; by sequence model)
- Mycoplasmoides gallisepticum (strain R(low / passage 15 / clone 2)) (Mycoplasma gallisepticum): tmk (Q7NAD7; by sequence model)
- Mycoplasmoides genitalium (strain ATCC 33530 / DSM 19775 / NCTC 10195 / G37) (Mycoplasma genitalium): tmk (P47252)
- Mycoplasmoides pneumoniae (strain ATCC 29342 / M129 / Subtype 1) (Mycoplasma pneumoniae): tmk (P75106)
- Mycoplasmopsis agalactiae (strain NCTC 10123 / CIP 59.7 / PG2) (Mycoplasma agalactiae): tmk (A5IZC6; by sequence model)
- Mycoplasmopsis pulmonis (strain UAB CTIP) (Mycoplasma pulmonis): tmk (Q98RF7; by sequence model)
- Mycoplasmopsis synoviae (strain 53) (Mycoplasma synoviae): tmk (Q4A6Z8; by sequence model)
- Natronomonas pharaonis (strain ATCC 35678 / DSM 2160 / CIP 103997 / JCM 8858 / NBRC 14720 / NCIMB 2260 / Gabara) (Halobacterium pharaonis): tmk (Q3IRB3; by sequence model)
- Nautilia profundicola (strain ATCC BAA-1463 / DSM 18972 / AmH): tmk (B9L9C1; by sequence model)
- Neisseria gonorrhoeae (strain ATCC 700825 / FA 1090): tmk (Q5F9Z5; by sequence model)
- Neisseria gonorrhoeae (strain NCCP11945): tmk (B4RJR3; by sequence model)
- Neisseria meningitidis serogroup A / serotype 4A (strain DSM 15465 / Z2491): tmk (Q9JVE7)
- Neisseria meningitidis serogroup B (strain ATCC BAA-335 / MC58): tmk (Q9K0D9)
- Neisseria meningitidis serogroup C / serotype 2a (strain ATCC 700532 / DSM 15464 / FAM18): tmk (A1KST1; by sequence model)
- Nitratidesulfovibrio vulgaris (strain ATCC 29579 / DSM 644 / CCUG 34227 / NCIMB 8303 / VKM B-1760 / Hildenborough) (Desulfovibrio vulgaris): tmk (Q72A57; by sequence model)
- Nitratidesulfovibrio vulgaris (strain DP4) (Desulfovibrio vulgaris): tmk (A1VCE6; by sequence model)
- Nitratidesulfovibrio vulgaris (strain DSM 19637 / Miyazaki F) (Desulfovibrio vulgaris): tmk (B8DN41; by sequence model)
- Nitrobacter hamburgensis (strain DSM 10229 / NCIMB 13809 / X14): tmk (Q1QLT8; by sequence model)
- Nitrobacter winogradskyi (strain ATCC 25391 / DSM 10237 / CIP 104748 / NCIMB 11846 / Nb-255): tmk (Q3SSL6; by sequence model)
- Nitrosomonas europaea (strain ATCC 19718 / CIP 103999 / KCTC 2705 / NBRC 14298): tmk (Q82SW5; by sequence model)
- Nitrosomonas eutropha (strain DSM 101675 / C91 / Nm57): tmk (Q0AIL5; by sequence model)
- Nitrosospira multiformis (strain ATCC 25196 / NCIMB 11849 / C 71): tmk (Q2Y981; by sequence model)
- Nostoc punctiforme (strain ATCC 29133 / PCC 73102): tmk (B2IZE7; by sequence model)
- Nostoc sp. (strain PCC 7120 / SAG 25.82 / UTEX 2576): tmk (Q8YN62; by sequence model)
- Oceanobacillus iheyensis (strain DSM 14371 / CIP 107618 / JCM 11309 / KCTC 3954 / HTE831): tmk (Q8EU53; by sequence model)
- Oenococcus oeni (strain ATCC BAA-331 / PSU-1): tmk (Q04E53; by sequence model)
- Oleidesulfovibrio alaskensis (strain ATCC BAA-1058 / DSM 17464 / G20) (Desulfovibrio alaskensis): tmk (Q30YW1; by sequence model)
- Onion yellows phytoplasma (strain OY-M): tmk (Q7WSH2; by sequence model)
- Orientia tsutsugamushi (strain Boryong) (Rickettsia tsutsugamushi): tmk (A5CDS9; by sequence model)
- Orientia tsutsugamushi (strain Ikeda) (Rickettsia tsutsugamushi): tmk (B3CR61; by sequence model)
- Paraburkholderia phymatum (strain DSM 17167 / CIP 108236 / LMG 21445 / STM815) (Burkholderia phymatum): tmk (B2JGP7; by sequence model)
- Paraburkholderia phytofirmans (strain DSM 17436 / LMG 22146 / PsJN) (Burkholderia phytofirmans): tmk (B2T436; by sequence model)
- Paraburkholderia xenovorans (strain LB400): tmk (Q13YY3; by sequence model)
- Paracidovorax citrulli (strain AAC00-1) (Acidovorax citrulli): tmk (A1TSN1; by sequence model)
- Parasynechococcus marenigrum (strain WH8102): tmk (Q7U437; by sequence model)
- Pasteurella multocida (strain Pm70): tmk (Q9CKE9)
- Pectobacterium atrosepticum (strain SCRI 1043 / ATCC BAA-672) (Erwinia carotovora subsp. atroseptica): tmk (Q6D683; by sequence model)
- Pectobacterium carotovorum subsp. carotovorum (strain PC1): tmk (C6DKS8; by sequence model)
- Pediococcus pentosaceus (strain ATCC 25745 / CCUG 21536 / LMG 10740 / 183-1w): tmk (Q03E60; by sequence model)
- Pelobacter propionicus (strain DSM 2379 / NBRC 103807 / OttBd1): tmk (A1APK9; by sequence model)
- Pelodictyon phaeoclathratiforme (strain DSM 5477 / BU-1): tmk (B4SAG3; by sequence model)
- Pelotomaculum thermopropionicum (strain DSM 13744 / JCM 10971 / SI): tmk (A5D690; by sequence model)
- Photobacterium profundum (strain SS9): tmk (Q6LSW5; by sequence model)
- Photorhabdus laumondii subsp. laumondii (strain DSM 15139 / CIP 105565 / TT01) (Photorhabdus luminescens subsp. laumondii): tmk (Q7N391; by sequence model)
- Picrophilus torridus (strain ATCC 700027 / DSM 9790 / JCM 10055 / NBRC 100828 / KAW 2/3): tmk (Q6L016; by sequence model)
- Polaromonas sp. (strain JS666 / ATCC BAA-500): tmk (Q12AK6; by sequence model)
- Prochlorococcus marinus (strain AS9601): tmk (A2BNS4; by sequence model)
- Prochlorococcus marinus (strain MIT 9211): tmk (A9BCY7; by sequence model)
- Prochlorococcus marinus (strain MIT 9215): tmk (A8G2D5; by sequence model)
- Prochlorococcus marinus (strain MIT 9301): tmk (A3PAJ7; by sequence model)
- Prochlorococcus marinus (strain MIT 9303): tmk (A2CD19; by sequence model)
- Prochlorococcus marinus (strain MIT 9312): tmk (Q31D51; by sequence model)
- Prochlorococcus marinus (strain MIT 9313): tmk (Q7V4G2; by sequence model)
- Prochlorococcus marinus (strain MIT 9515): tmk (A2BUA6; by sequence model)
- Prochlorococcus marinus (strain NATL1A): tmk (A2BZV6; by sequence model)
- Prochlorococcus marinus (strain NATL2A): tmk (Q46HP4; by sequence model)
- Prochlorococcus marinus (strain SARG / CCMP1375 / SS120): tmk (Q7VE61; by sequence model)
- Prochlorococcus marinus subsp. pastoris (strain CCMP1986 / NIES-2087 / MED4): tmk (Q7V3E6; by sequence model)
- Prosthecochloris aestuarii (strain DSM 271 / SK 413): tmk (B4S8U3; by sequence model)
- Protochlamydia amoebophila (strain UWE25): tmk (Q6MCA2; by sequence model)
- Pseudoalteromonas translucida (strain TAC 125): tmk (Q3IHC1; by sequence model)
- Pseudomonas aeruginosa (strain ATCC 15692 / DSM 22644 / CIP 104116 / JCM 14847 / LMG 12228 / 1C / PRS 101 / PAO1): tmk (Q9HZN8)
- Pseudomonas aeruginosa (strain LESB58): tmk (B7V167; by sequence model)
- Pseudomonas aeruginosa (strain UCBPP-PA14): tmk (Q02PC5; by sequence model)
- Pseudomonas entomophila (strain DSM 28517 / CCUG 61470 / CECT 7985 / L48): tmk (Q1ICY2; by sequence model)
- Pseudomonas fluorescens (strain ATCC BAA-477 / NRRL B-23932 / Pf-5): tmk (Q4KFR2; by sequence model)
- Pseudomonas fluorescens (strain Pf0-1): tmk (Q3K8L5; by sequence model)
- Pseudomonas fluorescens (strain SBW25): tmk (C3K0M9; by sequence model)
- Pseudomonas paraeruginosa (strain DSM 24068 / PA7) (Pseudomonas aeruginosa (strain PA7)): tmk (A6V3D6; by sequence model)
- Pseudomonas putida (strain ATCC 700007 / DSM 6899 / JCM 31910 / BCRC 17059 / LMG 24140 / F1): tmk (A5W709; by sequence model)
- Pseudomonas putida (strain GB-1): tmk (B0KF60; by sequence model)
- Pseudomonas putida (strain W619): tmk (B1J4Z5; by sequence model)
- Pseudomonas savastanoi pv. phaseolicola (strain 1448A / Race 6) (Pseudomonas syringae pv. phaseolicola (strain 1448A / Race 6)): tmk (Q48L36; by sequence model)
- Pseudomonas syringae pv. syringae (strain B728a): tmk (Q4ZVX2; by sequence model)
- Pseudomonas syringae pv. tomato (strain ATCC BAA-871 / DC3000): tmk (Q87YH1; by sequence model)
- Psychrobacter sp. (strain PRwf-1): tmk (A5WBP5; by sequence model)
- Pyrobaculum aerophilum (strain ATCC 51768 / DSM 7523 / JCM 9630 / CIP 104966 / NBRC 100827 / IM2): tmk (Q8ZY35; by sequence model)
- Pyrobaculum calidifontis (strain DSM 21063 / JCM 11548 / VA1): tmk (A3MSE7; by sequence model)
- Pyrococcus abyssi (strain GE5 / Orsay): tmk (Q9V1E9)
- Pyrococcus furiosus (strain ATCC 43587 / DSM 3638 / JCM 8422 / Vc1): tmk (Q8U071; by sequence model)
- Pyrococcus horikoshii (strain ATCC 700860 / DSM 12428 / JCM 9974 / NBRC 100139 / OT-3): tmk (O59366)
- Rabbitpox virus (strain Utrecht) (RPV): TMK (Q6RZD4)
- Ralstonia nicotianae (strain ATCC BAA-1114 / GMI1000) (Ralstonia solanacearum): tmk (Q8XYH4; by sequence model)
- Ralstonia pickettii (strain 12J): tmk (B2UBZ3; by sequence model)
- Rhizobium meliloti (strain 1021) (Ensifer meliloti) (Sinorhizobium meliloti): tmk (Q92PW7; by sequence model)
- Rhizorhabdus wittichii (strain DSM 6014 / CCUG 31198 / JCM 15750 / NBRC 105917 / EY 4224 / RW1) (Sphingomonas wittichii): tmk (A5V3I6; by sequence model)
- Rhodopirellula baltica (strain DSM 10527 / NCIMB 13988 / SH1): tmk (Q7UIM1; by sequence model)
- Rhodopseudomonas palustris (strain ATCC BAA-98 / CGA009): tmk (Q6N643; by sequence model)
- Rhodopseudomonas palustris (strain BisB18): tmk (Q214D4; by sequence model)
- Rhodopseudomonas palustris (strain TIE-1): tmk (B3QKH1; by sequence model)
- Rickettsia africae (strain ESF-5): tmk (C3PLG0; by sequence model)
- Rickettsia akari (strain Hartford): tmk (A8GPJ0; by sequence model)
- Rickettsia bellii (strain OSU 85-389): tmk (A8GXQ1; by sequence model)
- Rickettsia bellii (strain RML369-C): tmk (Q1RJZ6; by sequence model)
- Rickettsia canadensis (strain McKiel): tmk (A8EZQ1; by sequence model)
- Rickettsia conorii (strain ATCC VR-613 / Malish 7): tmk (Q92GS5; by sequence model)
- Rickettsia felis (strain ATCC VR-1525 / URRWXCal2) (Rickettsia azadi): tmk (Q4UMX3; by sequence model)
- Rickettsia massiliae (strain Mtu5): tmk (A8F2H5; by sequence model)
- Rickettsia peacockii (strain Rustic): tmk (C4K2K8; by sequence model)
- Rickettsia prowazekii (strain Madrid E): tmk (Q9ZCN9)
- Rickettsia rickettsii (strain Iowa): tmk (B0BUU8; by sequence model)
- Rickettsia rickettsii (strain Sheila Smith): tmk (A8GTB0; by sequence model)
- Rickettsia typhi (strain ATCC VR-144 / Wilmington): tmk (Q68W53; by sequence model)
- Roseiflexus castenholzii (strain DSM 13941 / HLO8): tmk (A7NQB4; by sequence model)
- Roseiflexus sp. (strain RS-1): tmk (A5UY90; by sequence model)
- Ruegeria pomeroyi (strain ATCC 700808 / DSM 15171 / DSS-3) (Silicibacter pomeroyi): tmk (Q5LPV9; by sequence model)
- Ruthia magnifica subsp. Calyptogena magnifica: tmk (A1AVP9; by sequence model)
- Saccharolobus solfataricus (strain ATCC 35092 / DSM 1617 / JCM 11322 / P2) (Sulfolobus solfataricus): tmk2 (P58157); tmk1 (Q9UXG7)
- Salmonella agona (strain SL483): tmk (B5F907; by sequence model)
- Salmonella arizonae (strain ATCC BAA-731 / CDC346-86 / RSK2980): tmk (A9MGB6; by sequence model)
- Salmonella choleraesuis (strain SC-B67): tmk (Q57QF5; by sequence model)
- Salmonella dublin (strain CT_02021853): tmk (B5FKA7; by sequence model)
- Salmonella enteritidis PT4 (strain P125109): tmk (B5QXD6; by sequence model)
- Salmonella gallinarum (strain 287/91 / NCTC 13346): tmk (B5RBA2; by sequence model)
- Salmonella heidelberg (strain SL476): tmk (B4TFH5; by sequence model)
- Salmonella newport (strain SL254): tmk (B4T332; by sequence model)
- Salmonella paratyphi A (strain AKU_12601): tmk (B5BAH5; by sequence model)
- Salmonella paratyphi A (strain ATCC 9150 / SARB42): tmk (Q5PGT4; by sequence model)
- Salmonella paratyphi B (strain ATCC BAA-1250 / SPB7): tmk (A9N5K6; by sequence model)
- Salmonella paratyphi C (strain RKS4594): tmk (C0Q792; by sequence model)
- Salmonella schwarzengrund (strain CVM19633): tmk (B4TTH0; by sequence model)
- Salmonella typhi: tmk (P65247; by sequence model)
- Salmonella typhimurium (strain LT2 / SGSC1412 / ATCC 700720): tmk (P65246; by sequence model)
- Serratia proteamaculans (strain 568): tmk (A8GD24; by sequence model)
- Shewanella amazonensis (strain ATCC BAA-1098 / SB2B): tmk (A1S792; by sequence model)
- Shewanella frigidimarina (strain NCIMB 400): tmk (Q081H9; by sequence model)
- Shewanella loihica (strain ATCC BAA-1088 / PV-4): tmk (A3QD98; by sequence model)
- Shewanella oneidensis (strain ATCC 700550 / JCM 31522 / CIP 106686 / LMG 19005 / NCIMB 14063 / MR-1): tmk (Q8EDX8; by sequence model)
- Shewanella sp. (strain ANA-3): tmk (A0KW30; by sequence model)
- Shewanella sp. (strain MR-4): tmk (Q0HJN0; by sequence model)
- Shewanella sp. (strain MR-7): tmk (Q0HVX6; by sequence model)
- Shigella boydii serotype 18 (strain CDC 3083-94 / BS512): tmk (B2U523; by sequence model)
- Shigella boydii serotype 4 (strain Sb227): tmk (Q31ZF3; by sequence model)
- Shigella dysenteriae serotype 1 (strain Sd197): tmk (Q32EV8; by sequence model)
- Shigella flexneri: tmk (P0A721)
- Shigella flexneri serotype 5b (strain 8401): tmk (Q0T5T8; by sequence model)
- Shigella sonnei (strain Ss046): tmk (Q3Z319; by sequence model)
- Shouchella clausii (strain KSM-K16) (Alkalihalobacillus clausii): tmk (Q5WLY2; by sequence model)
- Sodalis glossinidius (strain morsitans): tmk (Q2NU35; by sequence model)
- Solidesulfovibrio magneticus (strain ATCC 700980 / DSM 13731 / RS-1) (Desulfovibrio magneticus): tmk (C4XNX1; by sequence model)
- Staphylococcus aureus (strain COL): tmk (Q5HIJ5; by sequence model)
- Staphylococcus aureus (strain JH1): tmk (A6TYV6; by sequence model)
- Staphylococcus aureus (strain JH9): tmk (A5IQ34; by sequence model)
- Staphylococcus aureus (strain MRSA252): tmk (Q6GJI9; by sequence model)
- Staphylococcus aureus (strain MSSA476): tmk (Q6GC06; by sequence model)
- Staphylococcus aureus (strain MW2): tmk (Q8NY05; by sequence model)
- Staphylococcus aureus (strain Mu3 / ATCC 700698): tmk (A7WYM2; by sequence model)
- Staphylococcus aureus (strain Mu50 / ATCC 700699): tmk (P65248; by sequence model)
- Staphylococcus aureus (strain N315): tmk (P65249; by sequence model)
- Staphylococcus aureus (strain NCTC 8325 / PS 47): tmk (Q2G230; by sequence model)
- Staphylococcus aureus (strain USA300): tmk (Q2FJG0; by sequence model)
- Staphylococcus aureus (strain bovine RF122 / ET3-1): tmk (Q2YVW3; by sequence model)
- Staphylococcus epidermidis (strain ATCC 12228 / FDA PCI 1200): tmk (Q8CQT7; by sequence model)
- Staphylococcus epidermidis (strain ATCC 35984 / DSM 28319 / BCRC 17069 / CCUG 31568 / BM 3577 / RP62A): tmk (Q5HRS3; by sequence model)
- Staphylococcus haemolyticus (strain JCSC1435): tmk (Q4L3D9; by sequence model)
- Staphylococcus saprophyticus subsp. saprophyticus (strain ATCC 15305 / DSM 20229 / NCIMB 8711 / NCTC 7292 / S-41): tmk (Q49UZ1; by sequence model)
- Staphylothermus marinus (strain ATCC 43588 / DSM 3639 / JCM 9404 / F1): tmk (A3DM71; by sequence model)
- Streptococcus agalactiae serotype III (strain NEM316): tmk (Q8E3X8; by sequence model)
- Streptococcus agalactiae serotype Ia (strain ATCC 27591 / A909 / CDC SS700): tmk (Q3JZV8; by sequence model)
- Streptococcus agalactiae serotype V (strain ATCC BAA-611 / 2603 V/R): tmk (Q8DYB3; by sequence model)
- Streptococcus equi subsp. equi (strain 4047): tmk (C0M7M5; by sequence model)
- Streptococcus equi subsp. zooepidemicus (strain H70): tmk (C0MGT8; by sequence model)
- Streptococcus gordonii (strain Challis / ATCC 35105 / BCRC 15272 / CH1 / DL1 / V288): tmk (A8AYF8; by sequence model)
- Streptococcus mutans serotype c (strain ATCC 700610 / UA159): tmk (Q8DSU6; by sequence model)
- Streptococcus pneumoniae (strain 70585): tmk (C1C6R6; by sequence model)
- Streptococcus pneumoniae (strain ATCC 700669 / Spain 23F-1): tmk (B8ZP37; by sequence model)
- Streptococcus pneumoniae (strain ATCC BAA-255 / R6): tmk (Q8DQ58; by sequence model)
- Streptococcus pneumoniae (strain CGSP14): tmk (B2IP90; by sequence model)
- Streptococcus pneumoniae (strain Hungary19A-6): tmk (B1IBA2; by sequence model)
- Streptococcus pneumoniae (strain JJA): tmk (C1CDT1; by sequence model)
- Streptococcus pneumoniae (strain P1031): tmk (C1CK20; by sequence model)
- Streptococcus pneumoniae (strain Taiwan19F-14): tmk (C1CRV9; by sequence model)
- Streptococcus pneumoniae serotype 19F (strain G54): tmk (B5E437; by sequence model)
- Streptococcus pneumoniae serotype 2 (strain D39 / NCTC 7466): tmk (Q04KZ0; by sequence model)
- Streptococcus pneumoniae serotype 4 (strain ATCC BAA-334 / TIGR4): tmk (Q97R91; by sequence model)
- Streptococcus pyogenes serotype M1: tmk (Q9A190; by sequence model)
- Streptococcus pyogenes serotype M18 (strain MGAS8232): tmk (Q8P2B1; by sequence model)
- Streptococcus pyogenes serotype M3 (strain ATCC BAA-595 / MGAS315): tmk (P0DC02; by sequence model)
- Streptococcus pyogenes serotype M3 (strain SSI-1): tmk (P0DC03; by sequence model)
- Streptococcus pyogenes serotype M49 (strain NZ131): tmk (B5XK00; by sequence model)
- Streptococcus pyogenes serotype M5 (strain Manfredo): tmk (A2RG70; by sequence model)
- Streptococcus pyogenes serotype M6 (strain ATCC BAA-946 / MGAS10394): tmk (Q5XDM2; by sequence model)
- Streptococcus sanguinis (strain SK36): tmk (A3CPJ9; by sequence model)
- Streptococcus thermophilus (strain ATCC BAA-250 / LMG 18311): tmk (Q5M5I6; by sequence model)
- Streptococcus thermophilus (strain ATCC BAA-491 / LMD-9): tmk (Q03LW8; by sequence model)
- Streptococcus thermophilus (strain CNRZ 1066): tmk (Q5M0Z9; by sequence model)
- Streptococcus uberis (strain ATCC BAA-854 / 0140J): tmk (B9DTV7; by sequence model)
- Stutzerimonas stutzeri (strain A1501) (Pseudomonas stutzeri): tmk (A4VMR6; by sequence model)
- Sulfolobus acidocaldarius (strain ATCC 33909 / DSM 639 / JCM 8929 / NBRC 15157 / NCIMB 11770): tmk (Q4JAC4; by sequence model)
- Sulfurihydrogenibium sp. (strain YO3AOP1): tmk (B2V7X0; by sequence model)
- Sulfurimonas denitrificans (strain ATCC 33889 / DSM 1251) (Thiomicrospira denitrificans (strain ATCC 33889 / DSM 1251)): tmk (Q30RH7; by sequence model)
- Sulfurisphaera tokodaii (strain DSM 16993 / JCM 10545 / NBRC 100140 / 7) (Sulfolobus tokodaii): tmk (Q970Q8); tmk1 (Q975E6)
- Sulfurovum sp. (strain NBC37-1): tmk (A6Q9Z8; by sequence model)
- Symbiobacterium thermophilum (strain DSM 24528 / JCM 14929 / IAM 14863 / T): tmk (Q67JB0; by sequence model)
- Synechococcus sp. (strain CC9311): tmk (Q0I6Z1; by sequence model)
- Synechococcus sp. (strain CC9605): tmk (Q3AH20; by sequence model)
- Synechococcus sp. (strain CC9902): tmk (Q3B043; by sequence model)
- Synechococcus sp. (strain JA-2-3B'a(2-13)) (Cyanobacteria bacterium Yellowstone B-Prime): tmk (Q2JN62; by sequence model)
- Synechococcus sp. (strain JA-3-3Ab) (Cyanobacteria bacterium Yellowstone A-Prime): tmk (Q2JR37; by sequence model)
- Synechococcus sp. (strain RCC307): tmk (A5GQJ8; by sequence model)
- Synechococcus sp. (strain WH7803): tmk (A5GP05; by sequence model)
- Synechocystis sp. (strain ATCC 27184 / PCC 6803 / Kazusa): tmk (Q55593)
- Syntrophotalea carbinolica (strain DSM 2380 / NBRC 103641 / GraBd1) (Pelobacter carbinolicus): tmk (Q3A3X3; by sequence model)
- Syntrophus aciditrophicus (strain SB): tmk (Q2LUB1; by sequence model)
- Teredinibacter turnerae (strain ATCC 39867 / T7901): tmk (C5BU64; by sequence model)
- Thermoanaerobacter pseudethanolicus (strain ATCC 33223 / 39E) (Clostridium thermohydrosulfuricum): tmk (B0K7K7; by sequence model)
- Thermoanaerobacter sp. (strain X514): tmk (B0K119; by sequence model)
- Thermococcus gammatolerans (strain DSM 15229 / JCM 11827 / EJ3): tmk (C5A1K2; by sequence model)
- Thermococcus kodakarensis (strain ATCC BAA-918 / JCM 12380 / KOD1) (Pyrococcus kodakaraensis (strain KOD1)): tmk (Q5JH21; by sequence model)
- Thermococcus onnurineus (strain NA1): tmk (B6YSZ4; by sequence model)
- Thermococcus sibiricus (strain DSM 12597 / MM 739): tmk (C6A0S1; by sequence model)
- Thermomicrobium roseum (strain ATCC 27502 / DSM 5159 / P-2): tmk (B9KXL4; by sequence model)
- Thermoplasma acidophilum (strain ATCC 25905 / DSM 1728 / JCM 9062 / NBRC 15155 / AMRC-C165): tmk (Q9HLZ2)
- Thermoplasma volcanium (strain ATCC 51530 / DSM 4299 / JCM 9571 / NBRC 15438 / GSS1): tmk (Q97CC8; by sequence model)
- Thermosipho africanus (strain TCF52B): tmk (B7IHT2; by sequence model)
- Thermosipho melanesiensis (strain DSM 12029 / CIP 104789 / BI429): tmk (A6LLI7; by sequence model)
- Thermosynechococcus vestitus (strain NIES-2133 / IAM M-273 / BP-1): tmk (Q8DHA4; by sequence model)
- Thermotoga maritima (strain ATCC 43589 / DSM 3109 / JCM 10099 / NBRC 100826 / MSB8): tmk (Q9X0I3)
- Thermotoga petrophila (strain ATCC BAA-488 / DSM 13995 / JCM 10881 / RKU-1): tmk (A5IN77; by sequence model)
- Thermotoga sp. (strain RQ2): tmk (B1L821; by sequence model)
- Thermus thermophilus (strain ATCC 27634 / DSM 579 / HB8): tmk (Q5SHX3; by sequence model)
- Thermus thermophilus (strain ATCC BAA-163 / DSM 7039 / HB27): tmk (Q72I89; by sequence model)
- Thiobacillus denitrificans (strain ATCC 25259 / T1): tmk (Q3SIM9; by sequence model)
- Treponema pallidum (strain DSM 117211 / Nichols): tmk (O83373)
- Trichlorobacter lovleyi (strain ATCC BAA-1151 / DSM 17278 / SZ) (Geobacter lovleyi): tmk (B3E2K5; by sequence model)
- Trichodesmium erythraeum (strain IMS101): tmk (Q115I0; by sequence model)
- Trichormus variabilis (strain ATCC 29413 / PCC 7937) (Anabaena variabilis): tmk (Q3MBQ2; by sequence model)
- Tropheryma whipplei (strain TW08/27) (Whipple's bacillus): tmk (Q83HB8; by sequence model)
- Tropheryma whipplei (strain Twist) (Whipple's bacillus): tmk (Q83FM3; by sequence model)
- Ureaplasma parvum serovar 3 (strain ATCC 27815 / 27 / NCTC 11736): tmk (B1AI06; by sequence model)
- Ureaplasma parvum serovar 3 (strain ATCC 700970): tmk (Q9PRC5)
- Vaccinia virus (strain Ankara) (VACV): TMK (Q76RA8)
- Vaccinia virus (strain Copenhagen) (VACV): OPG178 (P68693; by similarity)
- Vaccinia virus (strain Tian Tan) (VACV): TMK (Q77TG7)
- Variola virus: OPG178 (P0DSV6; by similarity)
- Variola virus (isolate Human/India/Ind3/1967) (VARV) (Smallpox virus): OPG178 (P0DSV5; by similarity)
- Verminephrobacter eiseniae (strain EF01-2): tmk (A1WGM5; by sequence model)
- Vesicomyosocius okutanii subsp. Calyptogena okutanii (strain HA): tmk (A5CXH6; by sequence model)
- Vibrio campbellii (strain ATCC BAA-1116): tmk (A7MVG2; by sequence model)
- Vibrio cholerae serotype O1 (strain ATCC 39315 / El Tor Inaba N16961): tmk (Q9KQI2)
- Vibrio cholerae serotype O1 (strain ATCC 39541 / Classical Ogawa 395 / O395): tmk (A5F6P9; by sequence model)
- Vibrio cholerae serotype O1 (strain M66-2): tmk (C3LNW7; by sequence model)
- Vibrio parahaemolyticus serotype O3:K6 (strain RIMD 2210633): tmk (Q87N26; by sequence model)
- Vibrio vulnificus (strain CMCP6): tmk (Q8D8H5; by sequence model)
- Vibrio vulnificus (strain YJ016): tmk (Q7MLZ6; by sequence model)
- Wigglesworthia glossinidia brevipalpis: tmk (Q8D3A7; by sequence model)
- Wolbachia pipientis subsp. Culex pipiens (strain wPip): tmk (B3CM94; by sequence model)
- Wolbachia pipientis wMel: tmk (Q73FS2; by sequence model)
- Wolbachia sp. subsp. Brugia malayi (strain TRS): tmk (Q5GTD5; by sequence model)
- Wolinella succinogenes (strain ATCC 29543 / DSM 1740 / CCUG 13145 / JCM 31913 / LMG 7466 / NCTC 11488 / FDC 602W) (Vibrio succinogenes): tmk (Q7M9X1; by sequence model)
- Xanthomonas campestris pv. campestris (strain 8004): tmk (Q4UPG4; by sequence model)
- Xanthomonas campestris pv. campestris (strain ATCC 33913 / DSM 3586 / NCPPB 528 / LMG 568 / P 25): tmk (Q8P3Y6; by sequence model)
- Xanthomonas campestris pv. campestris (strain B100): tmk (B0RXV1; by sequence model)
- Xanthomonas citri pv. citri (strain 306): tmk (Q8PFG7; by sequence model)
- Xanthomonas euvesicatoria pv. vesicatoria (strain 85-10) (Xanthomonas campestris pv. vesicatoria): tmk (Q3BN25; by sequence model)
- Xanthomonas oryzae pv. oryzae (strain KACC10331 / KXO85): tmk (Q5H5T5; by sequence model)
- Xanthomonas oryzae pv. oryzae (strain MAFF 311018): tmk (Q2P8H9; by sequence model)
- Xanthomonas oryzae pv. oryzae (strain PXO99A): tmk (B2SS96; by sequence model)
- Xylella fastidiosa (strain 9a5c): tmk (Q9PFS7)
- Xylella fastidiosa (strain M12): tmk (B0U447; by sequence model)
- Xylella fastidiosa (strain M23): tmk (B2I7G4; by sequence model)
- Xylella fastidiosa (strain Temecula1 / ATCC 700964): tmk (Q87B89; by sequence model)
- Yersinia enterocolitica serotype O:8 / biotype 1B (strain NCTC 13174 / 8081): tmk (A1JN89; by sequence model)
- Yersinia pestis: tmk (O69169)
- Yersinia pestis (strain Pestoides F): tmk (A4TLR5; by sequence model)
- Yersinia pestis bv. Antiqua (strain Angola): tmk (A9R3P0; by sequence model)
- Yersinia pestis bv. Antiqua (strain Antiqua): tmk (Q1C6N6; by sequence model)
- Yersinia pestis bv. Antiqua (strain Nepal516): tmk (Q1CI27; by sequence model)
- Yersinia pseudotuberculosis serotype I (strain IP32953): tmk (Q669L8; by sequence model)
- Yersinia pseudotuberculosis serotype IB (strain PB1/+): tmk (B2K751; by sequence model)
- Yersinia pseudotuberculosis serotype O:1b (strain IP 31758): tmk (A7FH32; by sequence model)
- Yersinia pseudotuberculosis serotype O:3 (strain YPIII): tmk (B1JI38; by sequence model)

Literature: PMID:11369858, PMID:38518117, PMID:6319360

Enzyme classification: EC 2.7.4.12, T2-induced deoxynucleotide kinase; EC 2.7.4.9, dTMP kinase
Gene Ontology function: GO:0004798 dTMP kinase activity
Cross-references: EcoCyc DTMPKI-RXN; MetaCyc DTMPKI-RXN; Reactome R-HSA-73635.6; Reactome R-HSA-75126.6; KEGG R02094
Rhea entry RHEA:13517. (part 2 of 2)
